Organism: Pseudomonas aeruginosa PAO1
Source: PAMDB

Proteins:
(3R)-hydroxymyristoyl-[acyl-carrier-protein] dehydratase (fabZ, PA3645); 3-hydroxydecanoyl-[acyl-carrier-protein] dehydratase (fabA, PA1610); 3-oxoacyl-[acyl-carrier-protein] synthase 1 (fabB, PA1609); probable biotin-requiring enzyme (PA0493)

Metabolites:
Adenosine diphosphate; Coenzyme A; Phosphate; NADH; Carbon dioxide; Water; NADP; NADPH; Hydrogen Ion; Adenosine triphosphate; Hydrogen carbonate; NAD; Malonyl-CoA; Acetyl-CoA

Pathway: fatty acid elongation -- saturated